Oxidative phosphorylation in Ovis aries (Sheep)

Class: Energy metabolism

Member: Cytochrome c oxidase subunit 6A1, mitochondrial, gene COX6A1, UniProt P61903
  Location: Mitochondrion inner membrane; Single-pass membrane protein
  Function: Component of the cytochrome c oxidase, the last enzyme in the mitochondrial electron transport chain which drives oxidative phosphorylation. The respiratory chain contains 3 multisubunit complexes succinate dehydrogenase (complex II, CII), ubiquinol-cytochrome c oxidoreductase (cytochrome b-c1 complex, complex III, CIII) and cytochrome c oxidase (complex IV, CIV), that cooperate to transfer electrons derived from NADH and succinate to molecular oxygen, creating an electrochemical gradient over the inner membrane that drives transmembrane transport and the ATP synthase. Cytochrome c oxidase is the component of the respiratory chain that catalyzes the reduction of oxygen to water. Electrons originating from reduced cytochrome c in the intermembrane space (IMS) are transferred via the dinuclear copper A center (CU(A)) of subunit 2 and heme A of subunit 1 to the active site in subunit 1, a binuclear center (BNC) formed by heme A3 and copper B (CU(B)). The BNC reduces molecular oxygen to 2 water molecules unsing 4 electrons from cytochrome c in the IMS and 4 protons from the mitochondrial matrix.
  Evidence for the pathway: by similarity
Member: Cytochrome c oxidase subunit 6A2, mitochondrial, gene COX6A2, UniProt P61901
  Location: Mitochondrion inner membrane; Single-pass membrane protein
  Function: Component of the cytochrome c oxidase, the last enzyme in the mitochondrial electron transport chain which drives oxidative phosphorylation. The respiratory chain contains 3 multisubunit complexes succinate dehydrogenase (complex II, CII), ubiquinol-cytochrome c oxidoreductase (cytochrome b-c1 complex, complex III, CIII) and cytochrome c oxidase (complex IV, CIV), that cooperate to transfer electrons derived from NADH and succinate to molecular oxygen, creating an electrochemical gradient over the inner membrane that drives transmembrane transport and the ATP synthase. Cytochrome c oxidase is the component of the respiratory chain that catalyzes the reduction of oxygen to water. Electrons originating from reduced cytochrome c in the intermembrane space (IMS) are transferred via the dinuclear copper A center (CU(A)) of subunit 2 and heme A of subunit 1 to the active site in subunit 1, a binuclear center (BNC) formed by heme A3 and copper B (CU(B)). The BNC reduces molecular oxygen to 2 water molecules unsing 4 electrons from cytochrome c in the IMS and 4 protons from the mitochondrial matrix. Plays a role in the assembly and stabilization of complex IV (By similarity).
  Evidence for the pathway: by similarity
Member: Cytochrome c oxidase subunit 7A1, mitochondrial, gene COX7A1, UniProt Q9TR28
  Location: Mitochondrion inner membrane; Single-pass membrane protein
  Function: Component of the mitochondrial respiratory complex IV (CIV, also named cytochrome c oxidase complex), the last enzyme in the mitochondrial electron transport chain which drives oxidative phosphorylation (By similarity). The CIV complex is the component of the respiratory chain that catalyzes the reduction of oxygen to water (By similarity). Acts as an assembly factor that specifically drives the homodimerization of CIV complexes, mediating the formation of mitochondrial respiratory supercomplexes (respirasomes) containing two CIV: supercomplxes with two molecules of CIV show improved activity (By similarity). Despite being highly expressed in brown adipose tissue, not required for thermogenesis (By similarity).
  Evidence for the pathway: by similarity
Member: Cytochrome c oxidase subunit 7A2, mitochondrial, gene COX7A2, UniProt Q9TR30
  Location: Mitochondrion inner membrane; Single-pass membrane protein
  Function: Component of the cytochrome c oxidase, the last enzyme in the mitochondrial electron transport chain which drives oxidative phosphorylation. The respiratory chain contains 3 multisubunit complexes succinate dehydrogenase (complex II, CII), ubiquinol-cytochrome c oxidoreductase (cytochrome b-c1 complex, complex III, CIII) and cytochrome c oxidase (complex IV, CIV), that cooperate to transfer electrons derived from NADH and succinate to molecular oxygen, creating an electrochemical gradient over the inner membrane that drives transmembrane transport and the ATP synthase. Cytochrome c oxidase is the component of the respiratory chain that catalyzes the reduction of oxygen to water. Electrons originating from reduced cytochrome c in the intermembrane space (IMS) are transferred via the dinuclear copper A center (CU(A)) of subunit 2 and heme A of subunit 1 to the active site in subunit 1, a binuclear center (BNC) formed by heme A3 and copper B (CU(B)). The BNC reduces molecular oxygen to 2 water molecules using 4 electrons from cytochrome c in the IMS and 4 protons from the mitochondrial matrix.
  Evidence for the pathway: by similarity
Member: Cytochrome c oxidase subunit 8B, mitochondrial, gene COX8B, UniProt P80337
  Location: Mitochondrion inner membrane; Single-pass membrane protein
  Function: Component of the cytochrome c oxidase, the last enzyme in the mitochondrial electron transport chain which drives oxidative phosphorylation. The respiratory chain contains 3 multisubunit complexes succinate dehydrogenase (complex II, CII), ubiquinol-cytochrome c oxidoreductase (cytochrome b-c1 complex, complex III, CIII) and cytochrome c oxidase (complex IV, CIV), that cooperate to transfer electrons derived from NADH and succinate to molecular oxygen, creating an electrochemical gradient over the inner membrane that drives transmembrane transport and the ATP synthase. Cytochrome c oxidase is the component of the respiratory chain that catalyzes the reduction of oxygen to water. Electrons originating from reduced cytochrome c in the intermembrane space (IMS) are transferred via the dinuclear copper A center (CU(A)) of subunit 2 and heme A of subunit 1 to the active site in subunit 1, a binuclear center (BNC) formed by heme A3 and copper B (CU(B)). The BNC reduces molecular oxygen to 2 water molecules using 4 electrons from cytochrome c in the IMS and 4 protons from the mitochondrial matrix.
  Evidence for the pathway: by similarity
Member: Cytochrome c oxidase subunit 1, gene MT-CO1, UniProt O78749, EC 7.1.1.9
  4 Fe(II)-[cytochrome c] + O2 + 8 H(+)(in) => 4 Fe(III)-[cytochrome c] + 2 H2O + 4 H(+)(out) [RHEA:11436]
  Cofactors: heme, Cu cation
  Location: Mitochondrion inner membrane; Multi-pass membrane protein
  Function: Component of the cytochrome c oxidase, the last enzyme in the mitochondrial electron transport chain which drives oxidative phosphorylation. The respiratory chain contains 3 multisubunit complexes succinate dehydrogenase (complex II, CII), ubiquinol-cytochrome c oxidoreductase (cytochrome b-c1 complex, complex III, CIII) and cytochrome c oxidase (complex IV, CIV), that cooperate to transfer electrons derived from NADH and succinate to molecular oxygen, creating an electrochemical gradient over the inner membrane that drives transmembrane transport and the ATP synthase. Cytochrome c oxidase is the component of the respiratory chain that catalyzes the reduction of oxygen to water. Electrons originating from reduced cytochrome c in the intermembrane space (IMS) are transferred via the dinuclear copper A center (CU(A)) of subunit 2 and heme A of subunit 1 to the active site in subunit 1, a binuclear center (BNC) formed by heme A3 and copper B (CU(B)). The BNC reduces molecular oxygen to 2 water molecules using 4 electrons from cytochrome c in the IMS and 4 protons from the mitochondrial matrix.
  Evidence for the pathway: by similarity
